Organism: Homo sapiens

Regulation collected from pathway and interaction resources:
- ITGA4 (Integrin alpha-4) acts on [this gene product] [Cellinker, HPRD; PMID 11724793]
- E2F4 (Transcription factor E2F4) regulates transcription of [this gene product] [HTRIdb; PMID 17531812]

Intercellular roles and location: adhesion, cell adhesion, cell surface, cell surface enzyme, cell surface ligand, ecm, ecm regulator, intracellular, plasma membrane, plasma membrane transmembrane, receptor, secreted, transmembrane, transmembrane predicted

Target: ADAM28
Identifier: Q9UKQ2
Protein name: Disintegrin and metalloproteinase domain-containing protein 28